Pathway figure: Development of synthetic biology tools to engineer Pichia pastoris as a chassis for the production of natural products
Paper: Development of synthetic biology tools to engineer Pichia pastoris as a chassis for the production of natural products. Jucan Gao, et al. Synth Syst Biotechnol. 2021 Jun;6(2):110-119. PMC8113645, F4

Caption: Biosynthetic pathway for lovastatin and simvastatin. Heterologous genes integrated into the genome of P. pastoris were shown in red. lovB and lovF: two PKS genes; lovC: an enoyl-reductase gene; lovG: a thioesterase gene; lovA: a cytochrome P450 monooxygenase gene; and lovD: an acyl-transferase gene. NpgA is from A. nidulans. lovB, lovC, lovF, lovG, and CPR were amplified from the A. terreus genome. slovA and slovD are synthetic and codon-optimized DNA sequences for lovA and lovD, respectively. (For interpretation of the references to colour in this figure legend, the reader is referred to the Web version of this article.)
